VASP: pathway-derived functional interactions
Reactome functional interaction network. Organism: Homo sapiens.

VASP is acted on by [activation] CDH1, CTNNA1, CTNNB1, CTNND1, JUP, LPP, ZYX.
VASP is functionally linked, without direction, to [same complex, shared input] CXCL8, CXCR2, FBLIM1, FYB1, LCP2, ROBO1, SLIT2, VCL.